MNXR122882: reaction in the MetaNetX namespace

Reaction: D-glucose (MNXM1364061) + (S)-4-hydroxymandelonitrile (MNXM768) = dhurrin (MNXM3012) + H2O (WATER)
Mass and charge balanced.
Compounds:
- D-glucose (MNXM1364061; chebi:4167), C6H12O6, charge 0, SMILES OC[C@H]1OC(O)[C@H](O)[C@@H](O)[C@@H]1O
- (S)-4-hydroxymandelonitrile (MNXM768; chebi:16660), C8H7NO2, charge 0, SMILES N#C[C@@H](O)C1=CC=C(O)C=C1
- dhurrin (MNXM3012; chebi:27826), C14H17NO7, charge 0, SMILES N#C[C@@H](O[C@@H]1O[C@H](CO)[C@@H](O)[C@H](O)[C@H]1O)C1=CC=C(O)C=C1
- H2O (WATER; mnx:WATER), H2O, charge 0, SMILES [H]O[H]
EC numbers: 3.2.1

The same reaction in each source database:
- MetaCyc RXN-9588: dhurrin + H2O => (S)-4-hydroxymandelonitrile + D-glucopyranose
- ModelSEED rxn44037: H2O + Dhurrin = D-Glucose + (S)-4-Hydroxymandelonitrile
